Relations of Homo sapiens ELMOD2 in Comparative Toxicogenomics Database, through Pathway Commons
Gene-to-gene relations here were derived automatically, often by joining two papers through a shared chemical. They need not mean that one gene acts on the other.

ELMOD2 has its expression controlled by INS [PMID 28628672]; NOG [PMID 27188386].
ELMOD2 has its state changed by CXCL8 [PMID 25435355, 28238931]; HSPA1A [PMID 25435355, 31730894].
ELMOD2 is affected by 1-chloro-2,4-dinitrobenzene; 3-isobutyl-1-methyl-7H-xanthine [PMID 28628672]; Bisphenol B [PMID 34186270]; N(alpha)-methyl-L-tryptophan [PMID 31054353]; Resveratrol [PMID 23557933]; aflatoxin M1 [PMID 30928695]; all-trans-retinoic acid [PMID 33167477]; aristolochic acid A [PMID 33212167]; benzo[a]pyrene [PMID 21632981, 25435355]; bisphenol A [PMID 28628672]; bisphenol F [PMID 34186270]; copper(II) sulfate [PMID 19549813]; dexamethasone [PMID 28628672]; dicrotophos [PMID 28302478]; dorsomorphin [PMID 27188386]; indometacin [PMID 28628672]; ivermectin [PMID 32959892]; lead(0) [PMID 28903495]; methylmercury chloride [PMID 28001369]; paracetamol [PMID 21420995]; phenylmercury acetate [PMID 26272509, 27188386]; quercetin [PMID 21632981]; testosterone [PMID 33359661]; valproic acid [PMID 29154799].